Data on one enzyme class from the literature (BRENDA)
Reaction: L-phenylalanine = D-beta-phenylalanine

Ratnayake, N.D.; Wanninayake, U.; Geiger, J.H.; Walker, K.D. Stereochemistry and mechanism of a microbial phenylalanine aminomutase (2011), J. Am. Chem. Soc., 133, 8531-8533.
Organisms: Pantoea agglomerans

Feng, L.; Wanninayake, U.; Strom, S.; Geiger, J.; Walker, K. Mechanistic, mutational, and structural evaluation of a taxus phenylalanine aminomutase (2011), Biochemistry, 50, 2919-2930.
Organisms: Taxus canadensis
Substrates and products: 3'-methyl-alpha-phenylalanine -> 3'-methyl-beta-phenylalanine (product: plus 3'-methylcinnamate, product of ammonia lyase reaction. Distribution of 3'-methyl-beta-phenylalanine and 3'-methylcinnamate is at about 1:1); 4'-methyl-alpha-phenylalanine -> 4'-methyl-beta-phenylalanine (product: plus 4'-methylcinnamate, product of ammonia lyase reaction); L-phenylalanine -> L-beta-phenylalanine; (E)-cinnamate is both a substrate and an intermediate of the reaction. To account for the distinct (3alpha)-beta-amino acid stereochemistry catalyzed by the enzyme, the cinnamate skeleton must rotate the C1-Calpha and Cipso-Cbeta bonds 180° in the active site prior to exchange and rebinding of theNH2/H pair to the cinnamate; styryl-alpha-alanine -> 5-phenyl-(2E,4E)-pentadienoate
Activators (+): 4-methylidene-1H-imidazol-5(4H)-one
KM: 0.057 mM for L-phenylalanine (wild-type, pH 8.5, 31°C); 0.073 mM for 4'-methyl-alpha-phenylalanine (mutant L104A, pH 8.5, 31°C); 0.083 mM for 3'-methyl-alpha-phenylalanine (mutant L104A, pH 8.5, 31°C); 0.091 mM for 4'-methyl-alpha-phenylalanine (wild-type, pH 8.5, 31°C); 0.12 mM for styryl-alpha-alanine (mutant L104A, pH 8.5, 31°C); 0.136 mM for L-phenylalanine (mutant L104A, pH 8.5, 31°C); 0.25 mM for styryl-alpha-alanine (wild-type, pH 8.5, 31°C); 0.397 mM for 3'-methyl-alpha-phenylalanine (wild-type, pH 8.5, 31°C)
kcat: 0.0002 s-1 for styryl-alpha-alanine (wild-type, pH 8.5, 31°C); 0.003 s-1 for L-phenylalanine (mutant L104A, pH 8.5, 31°C); 0.003 s-1 for styryl-alpha-alanine (mutant L104A, pH 8.5, 31°C); 0.02 s-1 for 4'-methyl-alpha-phenylalanine (mutant L104A, pH 8.5, 31°C); 0.022 s-1 for 3'-methyl-alpha-phenylalanine (wild-type, pH 8.5, 31°C); 0.028 s-1 for 3'-methyl-alpha-phenylalanine (mutant L104A, pH 8.5, 31°C); 0.03 s-1 for 4'-methyl-alpha-phenylalanine (wild-type, pH 8.5, 31°C); 0.053 s-1 for L-phenylalanine (wild-type, pH 8.5, 31°C)
kcat/KM: 0.022 mM-1 s-1 for L-phenylalanine (mutant L104A, pH 8.5, 31°C); 0.025 mM-1 s-1 for styryl-alpha-alanine (mutant L104A, pH 8.5, 31°C); 0.055 mM-1 s-1 for 3'-methyl-alpha-phenylalanine (wild-type, pH 8.5, 31°C); 0.27 mM-1 s-1 for 4'-methyl-alpha-phenylalanine (mutant L104A, pH 8.5, 31°C); 0.33 mM-1 s-1 for 4'-methyl-alpha-phenylalanine (wild-type, pH 8.5, 31°C); 0.34 mM-1 s-1 for 3'-methyl-alpha-phenylalanine (mutant L104A, pH 8.5, 31°C); 0.93 mM-1 s-1 for L-phenylalanine (wild-type, pH 8.5, 31°C)
Variants: L104A (1.5-fold increase in kcat and a decrease in KM values for 3'-methyl-alpha-phenylalanine and styryl-alpha-alanine substrates)
Crystal structure: to 2.38 A resolution, space group C2. A (E)-cinnamate molecule is bound in the active site, lying above the 4-methylidene-1H-imidazol-5(4H)-one cofactor and under a loop region that includes residues 80-97, which define the top of the active site. The (E)-cinnamate molecule lies about 3.4 A above the methylidene carbon of the 4-methylidene-1H-imidazol-5(4H)-one moiety. The carboxylate of the cinnamate makes a salt bridge interaction with a strongly conserved residue R325, which serves to position the product in the active site. The plane of the aromatic ring of the cinnamate is displaced about 20° from the perpendicular relative to the pi-bond plane of the propenoate carboncarbon double bond. The aromatic ring is bound relatively loosely in the active site, making only one direct hydrophobic interaction with residue L104
Cloning: expression in Escherichia coli

Heberling, M.; Masman, M.; Bartsch, S.; Wybenga, G.; Dijkstra, B.; Marrink, S.; Janssen, D. Ironing out their differences Dissecting the structural determinants of a phenylalanine aminomutase and ammonia lyase (2015), ACS Chem. Biol., 10, 989-997 .
Organisms: Taxus canadensis, Taxus chinensis
Natural substrates and products: D-alpha-phenylalanine <=> L-beta-phenylalanine [Taxus chinensis]; L-phenylalanine <=> L-beta-phenylalanine [Taxus canadensis]
Substrates and products: L-beta-phenylalanine <=> D-alpha-phenylalanine [Taxus chinensis]; L-phenylalanine <=> L-beta-phenylalanine (L-alpha-phenylalanine) [Taxus canadensis]; the enzyme catalyzes a 2,3-amine shift that reversibly interconverts alpha-Phe to beta-Phe [Taxus canadensis, Taxus chinensis]
Cofactors: 3,5-dihydro-5-methylidene-4H-imidazol-4-one (i.e. MIO, essential cofactor) [Taxus canadensis, Taxus chinensis]
KM: 0.008 mM for D-alpha-phenylalanine (pH and temperature not specified in the publication, recombinant wild-type enzyme) [Taxus chinensis]; 0.028 mM for L-beta-phenylalanine (pH and temperature not specified in the publication, recombinant wild-type enzyme) [Taxus chinensis]; 0.058 mM for D-alpha-phenylalanine (pH and temperature not specified in the publication, recombinant mutant L97G/C89T) [Taxus chinensis]; 0.067 mM for D-alpha-phenylalanine (pH and temperature not specified in the publication, recombinant mutant L97G) [Taxus chinensis]; 0.29 mM for L-beta-phenylalanine (pH and temperature not specified in the publication, recombinant mutant L97G/C89T) [Taxus chinensis]; 0.31 mM for L-beta-phenylalanine (pH and temperature not specified in the publication, recombinant mutant L97G) [Taxus chinensis]
kcat: 0.0032 s-1 for D-alpha-phenylalanine (pH and temperature not specified in the publication, recombinant wild-type enzyme) [Taxus chinensis]; 0.0088 s-1 for D-alpha-phenylalanine (pH and temperature not specified in the publication, recombinant mutant L97G/C89T) [Taxus chinensis]; 0.0092 s-1 for L-beta-phenylalanine (pH and temperature not specified in the publication, recombinant wild-type enzyme) [Taxus chinensis]; 0.0184 s-1 for D-alpha-phenylalanine (pH and temperature not specified in the publication, recombinant mutant L97G) [Taxus chinensis]; 0.062 s-1 for L-beta-phenylalanine (pH and temperature not specified in the publication, recombinant mutant L97G/C89T) [Taxus chinensis]; 0.117 s-1 for L-beta-phenylalanine (pH and temperature not specified in the publication, recombinant mutant L97G) [Taxus chinensis]
kcat/KM: 0.15 mM-1 s-1 for D-alpha-phenylalanine (pH and temperature not specified in the publication, recombinant mutant L97G/C89T) [Taxus chinensis]; 0.21 mM-1 s-1 for L-beta-phenylalanine (pH and temperature not specified in the publication, recombinant mutant L97G/C89T) [Taxus chinensis]; 0.28 mM-1 s-1 for D-alpha-phenylalanine (pH and temperature not specified in the publication, recombinant mutant L97G) [Taxus chinensis]; 0.32 mM-1 s-1 for L-beta-phenylalanine (pH and temperature not specified in the publication, recombinant wild-type enzyme) [Taxus chinensis]; 0.38 mM-1 s-1 for L-beta-phenylalanine (pH and temperature not specified in the publication, recombinant mutant L97G) [Taxus chinensis]; 0.4 mM-1 s-1 for D-alpha-phenylalanine (pH and temperature not specified in the publication, recombinant wild-type enzyme) [Taxus chinensis]
Function: evolution (structural determinant that dictates the activity differences between a phenylalanine ammonia lyase (PAL, EC 4.3.1.24) and aminomutase (PAM), overview. An inner loop region closes the active sites of both PAM and PAL. The inner loop is a structural determinant of the lyase and mutase activities of PAM. Three-dimensional structure comparisons of Taxus canadensis PAM with PAM from Taxus chinensis and phenylalanine ammonia lyase from Petroselinum crispum (PcPAL)) [Taxus canadensis]; evolution (structural determinant that dictates the activity differences between a phenylalanine ammonia lyase (PAL, EC 4.3.1.24) and aminomutase (PAM), overview. An inner loop region closes the active sites of both PAM and PAL. The inner loop is a structural determinant of the lyase and mutase activities of PAM. Three-dimensional structure comparisons of Taxus chinensis PAM with PAM from Taxus canadensis and phenylalanine ammonia lyase from Petroselinum crispum (PcPAL)) [Taxus chinensis]; the inner loop is a structural determinant of the lyase and mutase activities of PAM [Taxus canadensis]; the inner loop is a structural determinant of the lyase and mutase activities of PAM. Three-dimensional structure comparisons of Taxus chinensis PAM with PAM from Taxus canadensis and phenylalanine ammonia lyase from Petroselinum crispum (PcPAL). The latter contains an open inner loop conformation. The active-site inner loop, which contains the catalytic base Tyr, appears more rigid in PAM and more open or flexible in PAL. The rigidity of this loop in PAM is considered crucial for sequestering the trans-cinnamic acid and MIO-amine adduct in the active site to promote readdition of the amino-group to either the alpha- or beta-carbon positions of trans-cinnamic acid. Molecular dynamic simulations [Taxus chinensis]
Variants: A77T/I79S/C89T/L97G (site-directed mutagenesis, the mutant shows an altered structure compared to wild-type enzyme with reduced beta-ladder and 3_10-helix contents) [Taxus chinensis]; L97G (site-directed mutagenesis, the mutant shows an altered structure compared to wild-type enzyme, the mutant has a significant increase in 310-helix and beta-ladder, compared to wild-type, with the highest coil percent among the PAM variants and improved activity. The mutant shows reduced temperature stability and optimum for PAM activity, in contrast to PAL activity) [Taxus chinensis]; L97G/A77T/C89T (site-directed mutagenesis, the mutant shows an altered structure compared to wild-type enzyme with reduced beta-ladder and 3_10-helix contents) [Taxus chinensis]; L97G/C89T (site-directed mutagenesis, the mutant shows an altered structure compared to wild-type enzyme, the mutant has a significant increase in 310-helix and beta-ladder compared to wild-type. The mutant shows reduced temperature stability and optimum for PAM activity, in contrast to PAL activity) [Taxus chinensis]; mutation of the inner loop region, that closes the active site of PAM, within PAM (PAM residues 77-97) in a stepwise approach. Almost all of the single loop mutations trigger a lyase phenotype in PAM. Experimental and computational evidence suggest that the induced lyase features result from inner loop mobility enhancements, which are possibly caused by a 310-helix cluster, flanking alpha-helices, and hydrophobic interactions. The application of wild-type PAM for the synthesis of beta-amino acids is hindered by low reaction rates and the mixture of alpha-Phe and beta-Phe generated from the asymmetric synthetic route. Molecular dynamic simulations [Taxus chinensis]
Subunits: secondary structural analysis of the simulated PAM systems at the resting state, wild-type and mutant enzymes, overview [Taxus chinensis]
Temperature optimum: 70 °C [Taxus chinensis]
Temperature range: 30-70 °C (no activity at 15°C, increasing activity with increasing temperature, highest at 70°C, profile overview) [Taxus chinensis]
Crystal structure: crystal structure analysis of TcdPAM, PDB ID 3NZ4 [Taxus canadensis]; crystal structure analysis of TcPAM mutants, PDB IDs 4V2R and 4V2Q [Taxus chinensis]

Parmeggiani, F ; Weise, N.J.; Ahmed, S.T.; Turner, N.J. Synthetic and therapeutic applications of ammonia-lyases and aminomutases (2018), Chem. Rev., 118, 73-118 .
Organisms: Aster tataricus, Pelliciarosea asterica, Talaromyces islandicus, Taxus chinensis
Reaction and mechanism: L-phenylalanine = L-beta-phenylalanine ((R)-selective PAM reaction mechanism, overview) [Aster tataricus, Taxus chinensis, Talaromyces islandicus, Pelliciarosea asterica]
Natural substrates and products: L-phenylalanine <=> L-beta-phenylalanine [Aster tataricus, Taxus chinensis, Talaromyces islandicus, Pelliciarosea asterica]
Substrates and products: L-phenylalanine <=> L-beta-phenylalanine (L-alpha-phenylalanine) [Aster tataricus, Taxus chinensis, Talaromyces islandicus, Pelliciarosea asterica]
Cofactors: 3,5-dihydro-5-methylidene-4H-imidazol-4-one (i.e. MIO, essential cofactor) [Aster tataricus, Taxus chinensis, Talaromyces islandicus, Pelliciarosea asterica]
Function: evolution (the enzyme belongs to the MIO-dependent aminomutases. Aminomutases (defined as isomerases mediating intramolecular transfer of amino groups) catalyze the synthetically challenging shift of an amine group along a saturated carbon chain, typically of an amino acid. PAMs and tyrosine aminomutases (TAMs) share the same structure, mechanistic pathway, and characteristics of phenylalanine ammonia-lyases (PALs), histidine ammonia-lyases (HALs), and tyrosine ammonia-lyases (TALs), being all members of the same MIO-dependent enzyme family, also called class I lyase-like enzymes) [Aster tataricus, Taxus chinensis, Talaromyces islandicus, Pelliciarosea asterica]; metabolism (phenylalanine aminomutase (PAM) catalyzes the 2,3-shift of the alpha-amino group of L-phenylalanine and L-tyrosine to afford beta-phenylalanine. Biocatalytic strategies for the production of (R)- or (S)-beta-arylalanines employing enzymes with enantiocomplementary aminomutase activity) [Pelliciarosea asterica]; metabolism (phenylalanine aminomutase (PAM) catalyzes the 2,3-shift of the alpha-amino group of L-phenylalanine and L-tyrosine to afford beta-phenylalanine. Biocatalytic strategies for the production of (R)- or (S)-beta-arylalanines employing enzymes with enantiocomplementary aminomutase activity. (R)-beta-phenylalanine is a precursor in biosynthesis of taxol in Taxus species) [Taxus chinensis]; metabolism (phenylalanine aminomutase (PAM) catalyzes the 2,3-shift of the alpha-amino group of L-phenylalanine and L-tyrosine to afford beta-phenylalanine. Biocatalytic strategies for the production of (R)- or (S)-beta-arylalanines employing enzymes with enantiocomplementary aminomutase activity. Metabolites containing (R)-beta-phenylalanine are chemically similar astins from the plant Aster tataricus) [Aster tataricus]; metabolism (phenylalanine aminomutase (PAM) catalyzes the 2,3-shift of the alpha-amino group of L-phenylalanine and L-tyrosine to afford beta-phenylalanine. Biocatalytic strategies for the production of (R)- or (S)-beta-arylalanines employing enzymes with enantiocomplementary aminomutase activity. Metabolites containing (R)-beta-phenylalanine are chemically similar cyclochlorotines from the plant Talaromyces islandicum) [Talaromyces islandicus]
Cloning: gene cctP [Talaromyces islandicus]

Zhu, L.; Ge, F.; Li, W.; Song, P.; Tang, H.; Tao, Y.; Liu, Y.; Du, G. One step synthesis of unnatural beta-arylalanines using mutant phenylalanine aminomutase from Taxus chinensis with high beta-regioselectivity (2018), Enzyme Microb. Technol., 114, 22-28 .
Organisms: Taxus chinensis
Natural substrates and products: D-alpha-phenylalanine <=> L-beta-phenylalanine
Substrates and products: D-alpha-phenylalanine <=> L-beta-phenylalanine ((S)-alpha-phenylalanine, reaction mechanism); phenylalanine-2,3-aminomutase (PAM) from Taxus chinensis, a 4-methylidene-imidazole-5-one (MIO)-dependent enzyme, catalyzes the reversible conversion of (S)-alpha-phenylalanine into (R)-beta-phenylalanine via trans-cinnamic acid. The enzyme also catalyzes the direct addition of ammonia to trans-cinnamic acid, a reaction that can be used for the preparation of beta-amino acids, cf. EC 4.3.1.24, phenylalanine ammonia-lyase; TcPAM catalyzes the isomerization of alpha-phenylalanine to beta-phenylalanine through exchanging the position of the amine group (Calpha -> Cbeta) and pro-3S hydrogen proton (Cbeta -> Calpha) with retention of the configuration at the reaction termini, which requires reorientation after deamination of beta-phenylalanine to trans-cinnamic acid in which the reface of the Cbeta and the si-face of the Cbeta carton atoms are positioned for amine readdition and reprotonation. The enzyme TcPAM also catalyzes the regioselective hydroamination of trans-cinnamic acid (t-CA) to yield L-beta-Phe, TcPAL, EC 4.3.1.24. The final product mixture consists of both alpha- and beta-Phe owing to low regioselectivity of the enzyme
Cofactors: 3,5-dihydro-5-methylidene-4H-imidazol-4-one (i.e. MIO, essential cofactor); 3,5-dihydro-5-methylidene-4H-imidazol-4-one (i.e. MIO, essential cofactor, residues Y322 and N231 are essential for MIO group formation)
Function: evolution (PAM enzyme structures comparisons, overview); the stereochemistry of the PAM-catalyzed reaction originates from the enzyme's ability to bind trans-cinnamic acid in two different orientations, with either the si,si face or the re,re face directed toward the MIO group, as evidenced by two distinct carboxylate binding modes. The N231 side chain promotes prosthetic MIO group formation by increasing the nucleophilicity of the G177 N atom through acidification of the amide proton. PAM enzyme structures comparisons, overview
Variants: L108E (site-directed mutagenesis, the mutant shows reduced activity with trans-cinnamate compared to wild-type enzyme); L108E/N458F (site-directed mutagenesis, the mutant shows reduced activity with trans-cinnamate compared to wild-type enzyme); N231A (site-directed mutagenesis, a cofactor MIO-less, catalytically inactive mutant); N458F (site-directed mutagenesis, the mutant shows reduced activity with trans-cinnamate compared to wild-type enzyme); N458L (site-directed mutagenesis, the mutant shows reduced activity with trans-cinnamate compared to wild-type enzyme); Y322A (site-directed mutagenesis, a cofactor MIO-less, catalytically inactive mutant); Y80A (site-directed mutagenesis)
Subunits: homotetramer (4 * 75300, SDS-PAGE); analysis of enzyme PAM three-dimensional structures with a bound (R)-beta-phenylalanine analogue and with bound trans-cinnamic acid, and of cofactor MIO-less enzyme mutant structures, overview
Crystal structure: purified recombinant wild-type PAM in complex with (R)-beta-phenylalanine or with L-beta-Phe analogue (S)-3-amino-2,2-difluoro-phenylpropanoic acid, enzyme mutant Y80A complexed with (S)-3-amino-2,2-difluoro-phenylpropanoic acid, and MIO-less enzyme mutants N231A and Y322A, crystallization from 0.2-0.5 mM TCEP, pH 7.0, with or without 2.0-20 mM ligand, X-ray diffraction structure determination and analysis at 1.85-2.20 A resolution
Cloning: recombinant expression of His-tagged wild-type and mutant enzymes in Escherichia coli strain BL21(DE3), subcloning in Escherichia coli strain JM109
Purification: recombinant His-tagged wild-type and mutant enzymes from Escherichia coli strain BL21(DE3) by nickel affinity chromatography and dialysis

Enzyme: EC 5.4.3.10: phenylalanine aminomutase (L-beta-phenylalanine forming).
Class: Isomerases > Intramolecular transferases > Transferring amino groups
Synonyms: admH
BRENDA pathways: phenylalanine metabolism
MetaCyc pathways: taxol biosynthesis
Ratnayake 2011, Names used: admH
Feng 2011, Protein: pam (Q6GZ04)
Heberling 2015, Protein: pam (Q6GZ04) [Taxus canadensis]; PAM (Q68G84) (i.e. Taxus chinensis) [Taxus chinensis]
Heberling 2015, Names used: PAM [Taxus canadensis, Taxus chinensis]; phenylalanine AM [Taxus canadensis, Taxus chinensis]; phenylalanine aminomutase [Taxus canadensis, Taxus chinensis]; TcPAM [Taxus canadensis, Taxus chinensis]
Parmeggiani 2018, Protein: cctP1 (A0A0U1LSP0) [Talaromyces islandicus]; PAM (Q68G84) (i.e. Taxus chinensis) [Taxus chinensis]
Parmeggiani 2018, Names used: (R)-PAM [Aster tataricus, Taxus chinensis, Talaromyces islandicus, Pelliciarosea asterica]; (R)-selective PAM [Aster tataricus, Taxus chinensis, Talaromyces islandicus, Pelliciarosea asterica]; CctP [Talaromyces islandicus]; PAM [Aster tataricus, Taxus chinensis, Talaromyces islandicus, Pelliciarosea asterica]; phenylalanine-2,3-aminomutase [Aster tataricus, Taxus chinensis, Talaromyces islandicus, Pelliciarosea asterica]; TcPAM [Taxus chinensis]
Zhu 2018, Protein: Q68G83 (i.e. Taxus chinensis)
Zhu 2018, Names used: cf. EC 4.3.1.24, phenylalanine ammonium-lyase; PAM; phenylalanine aminomutase